(GlcNAc)2 (LFucNAm)1 (gro-L3,9dgalNon-2-ulop5N7NAc)1
KEGG glycan G08933

[Properties]
- Mass: 869.9
- Composition: (GlcNAc)2 (LFucNAm)1 (gro-L3,9dgalNon-2-ulop5N7NAc)1

[Cross-references]
- CCSD
- GlyTouCan: G05271JJ
- JCGGDB: JCGG-STR027750
